LPXN: innate immunity interactions
Curated in InnateDB. Organism: Homo sapiens.

- EGR1 interacts with LPXN (physical association; LPXN dna). chromatin immunoprecipitation assay, prostate cancer cell line, PMID 19032775
- IKBKG interacts with LPXN (physical association). protein array, PMID 20098747